MNXR163729: very-long-chain acyl-[glycerolipid],ferrocytochrome b5:oxygen oxidoreductase (omega9,omega8-cis-dehydrogenating)

Reaction: 2 Ferricytochrome b5 + a 1-[(15Z)-tetracos-15-enoyl]-2-acyl-phosphoglycerolipid + 2 H2O = 2 Ferrocytochrome b5 + O2 + a 1-tetracosanoyl-2-acyl-phosphoglycerolipid
Not balanced or not checked.
EC numbers: 1.14.19.75 (very-long-chain acyl-lipid omega-9 desaturase)

The same reaction in each source database:
- KEGG R12234 (very-long-chain acyl-[glycerolipid],ferrocytochrome b5:oxygen oxidoreductase (omega9,omega8-cis-dehydrogenating)): 1-Tetracosanoyl-2-acyl-[phosphoglycerolipid] + 2 Ferrocytochrome b5 + Oxygen + 2 H+ <=> 1-[(15Z)-Tetracos-15-enoyl]-2-acyl-[phosphoglycerolipid] + 2 Ferricytochrome b5 + 2 H2O
